iEcolC_1368: tRNA Charging
Organism: Escherichia coli ATCC 8739
22 reactions and 24 genes.

reaction | equation | compartment | EC | gene rule | PMID
Alanyl-tRNA synthetase | L-Alanine + ATP + TRNA(Ala) => L-Alanyl-tRNA(Ala) + AMP + Diphosphate | cytosol | 6.1.1.7 | EcolC_1015 | -
Arginyl-tRNA synthetase | L-Arginine + ATP + TRNA(Arg) => AMP + L-Arginyl-tRNA(Arg) + Diphosphate | cytosol | 6.1.1.19 | EcolC_1756 | -
Asparaginyl-tRNA synthetase | L-Asparagine + ATP + TRNA Asn => AMP + L-Asparaginyl-tRNA(Asn) + Diphosphate | cytosol | 6.1.1.22 | EcolC_2666 | -
Aspartyl-tRNA synthetase | L-Aspartate + ATP + TRNA(Asp) => AMP + L-Aspartyl-tRNA(Asp) + Diphosphate | cytosol | 6.1.1.12, 6.1.1.23 | EcolC_1766 | -
Cysteinyl-tRNA synthetase | ATP + L-Cysteine + TRNA(Cys) => AMP + L-Cysteinyl-tRNA(Cys) + Diphosphate | cytosol | 6.1.1.16, 6.1.1.15 | EcolC_3096 | -
Glutaminyl-tRNA synthetase | ATP + L-Glutamine + TRNA(Gln) => AMP + L-Glutaminyl-tRNA(Gln) + Diphosphate | cytosol | 6.1.1.18 | EcolC_2976 | -
Glycyl-tRNA synthetase | ATP + Glycine + TRNA(Gly) => AMP + Glycyl-tRNA(Gly) + Diphosphate | cytosol | 6.1.1.14 | EcolC_0156 and EcolC_0155 | -
Histidyl-tRNA synthetase | ATP + L-Histidine + TRNA(His) => AMP + L-Histidyl-tRNA(His) + Diphosphate | cytosol | 6.1.1.21 | EcolC_1163 | -
Isoleucyl-tRNA synthetase | ATP + L-Isoleucine + TRNA(Ile) => AMP + L-Isoleucyl-tRNA(Ile) + Diphosphate | cytosol | 6.1.1.5 | EcolC_3629 | -
Leucyl-tRNA synthetase | ATP + L-Leucine + TRNA(Leu) => AMP + L-Leucyl-tRNA(Leu) + Diphosphate | cytosol | 6.1.1.4 | EcolC_3003 | -
Lysyl-tRNA synthetase | ATP + L-Lysine + TRNA(Lys) => AMP + L-Lysine-tRNA (Lys) + Diphosphate | cytosol | 6.1.1.6 | EcolC_3898 or EcolC_0819 | -
Methionyl-tRNA synthetase | ATP + L-Methionine + TRNA(Met) => AMP + L-Methionyl-tRNA (Met) + Diphosphate | cytosol | 6.1.1.10 | EcolC_1533 | -
Methionyl-tRNA formyltransferase | 10-Formyltetrahydrofolate + L-Methionyl-tRNA (Met) => N-Formylmethionyl-tRNA + H+ + 5,6,7,8-Tetrahydrofolate | cytosol | 2.1.2.9 | EcolC_0426 | -
Phenylalanyl-tRNA synthetase | ATP + L-Phenylalanine + TRNA(Phe) => AMP + L-Phenylalanyl-tRNA(Phe) + Diphosphate | cytosol | 6.1.1.20 | EcolC_1918 and EcolC_1917 | -
Prolyl-tRNA synthetase | ATP + L-Proline + TRNA(Pro) => AMP + Diphosphate + L-Prolyl-tRNA(Pro) | cytosol | 6.1.1.15 | EcolC_3465 | -
Seryl-tRNA synthetase | ATP + L-Serine + TRNA(Ser) => AMP + Diphosphate + L-Seryl-tRNA(Ser) | cytosol | 6.1.1.11 | EcolC_2703 | -
Seryl-tRNA synthetase (selenocystein) | ATP + L-Serine + TRNA(SeCys) => AMP + Diphosphate + L-Seryl-tRNA(Sec) | cytosol | 6.1.1.11 | EcolC_2703 | -
Selenocysteine synthase | Selenophosphate + L-Seryl-tRNA(Sec) => H+ + Phosphate + L-Selenocysteinyl-tRNA(Sec) | cytosol | 2.9.1.1 | EcolC_0122 | -
Threonyl-tRNA synthetase | ATP + L-Threonine + TRNA(Thr) => AMP + Diphosphate + L-Threonyl-tRNA(Thr) | cytosol | 6.1.1.3 | EcolC_1913 | -
Tyrosyl-tRNA synthetase | ATP + TRNA(Tyr) + L-Tyrosine => AMP + Diphosphate + L-Tyrosyl-tRNA(Tyr) | cytosol | 6.1.1.1 | EcolC_1992 | -
Tryptophanyl-tRNA synthetase | ATP + TRNA(Trp) + L-Tryptophan => AMP + Diphosphate + L-Tryptophanyl-tRNA(Trp) | cytosol | 6.1.1.2 | EcolC_0329 | -
Valyl-tRNA synthetase | ATP + TRNA(Val) + L-Valine => AMP + Diphosphate + L-Valyl-tRNA(Val) | cytosol | 6.1.1.9 | EcolC_3754 | -